MNXR205080: reaction in the MetaNetX namespace

Reaction: tridecanoyl-CoA(4-) (MNXM1106158) + 2 H(+) (MNXM1) + sn-glycerol 3-phosphate (MNXM66) = PA(13:0/0:0) (MNXM66306) + CoA (MNXM727276)
Mass and charge balanced.
Compounds:
- tridecanoyl-CoA(4-) (MNXM1106158; chebi:84061), C34H56N7O17P3S, charge -4, SMILES CCCCCCCCCCCCC(=O)SCCNC(=O)CCNC(=O)[C@H](O)C(C)(C)COP(=O)([O-])OP(=O)([O-])OC[C@H]1O[C@@H](N2C=NC3=C2N=CN=C3N)[C@H](O)[C@@H]1OP(=O)([O-])[O-]
- H(+) (MNXM1; mnx:PROTON), H, charge 1, SMILES [H+]
- sn-glycerol 3-phosphate (MNXM66; chebi:57597), C3H7O6P, charge -2, SMILES O=P([O-])([O-])OC[C@H](O)CO
- PA(13:0/0:0) (MNXM66306; chebi:185271), C16H33O7P, charge 0, SMILES CCCCCCCCCCCCC(=O)OC[C@@H](O)COP(=O)(O)O
- CoA (MNXM727276; chebi:57287), C21H32N7O16P3S, charge -4, SMILES CC(C)(COP(=O)([O-])OP(=O)([O-])OC[C@H]1O[C@@H](N2C=NC3=C2N=CN=C3N)[C@H](O)[C@@H]1OP(=O)([O-])[O-])[C@@H](O)C(=O)NCCC(=O)NCCS

The same reaction in each source database:
- VMH HMR_0487: Glycerol 3-phosphate + Tridecanoyl-CoA => Coenzyme A + 1-Tridecanoyl-Sn-Glycero-3-Phosphate (Ammonium Salt)
